Ligand: naltrexone
Type: synthetic organic, approved drug

Targets:
δ receptor [OPRD1] (antagonist; pKi 8.0; human; PMID 9686407)
δ receptor [Oprd1] (antagonist; pKi 6.8; mouse; PMID 8114680)
κ receptor [OPRK1] (antagonist; pKi 8.4-9.4; human; PMID 9686407, 7624359)
κ receptor [Oprk1] (antagonist; pIC50 9.2; mouse; PMID 8393575)
μ receptor [OPRM1] (antagonist; pKi 9.1-9.7; human; PMID 9686407, 24973897)